A KEGG ortholog group

Functional classification
* KEGG Orthology (KO) > Not Included in Pathway or Brite > Unclassified: signaling and cellular processes > Others

The ortholog described above: sporulation delaying protein A
KEGG ortholog K26994
Symbol: sdpA

Genes in model organisms
* Bacillus subtilis subsp. subtilis 168: yitP, sdpA

Cross-references
* TC: 9.A.31.1.1 9.A.31.1.4

References
* Perez Morales TG et al. Production of the cannibalism toxin SDP is a multistep process that requires SdpA and SdpB. J Bacteriol 195:3244-51 (2013) doi:10.1128/JB.00407-13
* Gonzalez-Pastor JE et al. Cannibalism by sporulating bacteria. Science 301:510-3 (2003) doi:10.1126/science.1086462
* Kobayashi K and Ikemoto Y. Biofilm-associated toxin and extracellular protease cooperatively suppress competitors in Bacillus subtilis biofilms. PLoS Genet 15:e1008232 (2019) doi:10.1371/journal.pgen.1008232
